One subsystem of iEcDH1_1363, a genome-scale metabolic model of Escherichia coli DH1: 288 reactions and 7 genes (part 1 of 2).
The model file names no subsystems; reactions are grouped by the subsystem or pathway that their identifiers have in BiGG, VMH, KEGG or MetaCyc, so a group may be only a fragment of its pathway.

reaction | equation | compartment | EC | gene rule | PMID
23cCMP transport via diffusion (extracellular to periplasm) | 2',3'-Cyclic CMP [extracellular space] <-> 2',3'-Cyclic CMP [periplasm] | several | - | EcDH1_3366 or EcDH1_2714 or EcDH1_2269 or EcDH1_1443 | -
23cGMP transport via diffusion (extracellular to periplasm) | 2',3'-Cyclic GMP [extracellular space] <-> 2',3'-Cyclic GMP [periplasm] | several | - | EcDH1_3366 or EcDH1_2714 or EcDH1_2269 or EcDH1_1443 | -
23cUMP transport via diffusion (extracellular to periplasm) | 2',3'-Cyclic UMP [extracellular space] <-> 2',3'-Cyclic UMP [periplasm] | several | - | EcDH1_3366 or EcDH1_2714 or EcDH1_2269 or EcDH1_1443 | -
2,3-diaminopropionate transport via diffusion | 2,3-diaminopropionate [extracellular space] <-> 2,3-diaminopropionate [periplasm] | several | - | EcDH1_3366 or EcDH1_2714 or EcDH1_2269 or EcDH1_1443 | -
Meso-2,6-Diaminoheptanedioate transport via diffusion (extracellular to periplasm) | Meso-2,6-Diaminoheptanedioate [extracellular space] <-> Meso-2,6-Diaminoheptanedioate [periplasm] | several | - | EcDH1_3366 or EcDH1_2714 or EcDH1_2269 or EcDH1_1443 | -
(R)-Propane-1,2-diol transport via diffusion (extracellular to periplasm) | (R)-Propane-1,2-diol [extracellular space] <-> (R)-Propane-1,2-diol [periplasm] | several | - | EcDH1_3366 or EcDH1_2714 or EcDH1_2269 or EcDH1_1443 | -
(S)-Propane-1,2-diol transport via diffusion (extracellular to periplasm) | (S)-Propane-1,2-diol [extracellular space] <-> (S)-Propane-1,2-diol [periplasm] | several | - | EcDH1_3366 or EcDH1_2714 or EcDH1_2269 or EcDH1_1443 | -
23cAMP transport via diffusion (extracellular to periplasm) | 2',3'-Cyclic AMP [extracellular space] <-> 2',3'-Cyclic AMP [periplasm] | several | - | EcDH1_3366 or EcDH1_2714 or EcDH1_2269 or EcDH1_1443 | -
Dihydroxyphenylacetaldehyde transport via diffusion (extracellular to periplasm) | 3,4-Dihydroxyphenylacetaldehyde [extracellular space] <-> 3,4-Dihydroxyphenylacetaldehyde [periplasm] | several | - | EcDH1_3366 or EcDH1_2714 or EcDH1_2269 or EcDH1_1443 | -
3AMP transport via diffusion (extracellular to periplasm) | 3 AMP [extracellular space] <-> 3 AMP [periplasm] | several | - | EcDH1_3366 or EcDH1_2714 or EcDH1_2269 or EcDH1_1443 | -
3CMP transport via diffusion (extracellular to periplasm) | 3 CMP [extracellular space] <-> 3 CMP [periplasm] | several | - | EcDH1_3366 or EcDH1_2714 or EcDH1_2269 or EcDH1_1443 | -
3GMP transport via diffusion (extracellular to periplasm) | Guanosine 3 phosphate [extracellular space] <-> Guanosine 3 phosphate [periplasm] | several | - | EcDH1_2714 or EcDH1_2269 or EcDH1_1443 or EcDH1_3366 | -
3-hydroxypropionate transport via diffusion (extracellular to periplasm) | 3-Hydroxypropanoate [extracellular space] <-> 3-Hydroxypropanoate [periplasm] | several | - | EcDH1_2269 or EcDH1_2714 or EcDH1_1443 or EcDH1_3366 | -
4-aminobutyrate transport via diffusion (extracellular to periplasm) | 4-Aminobutanoate [extracellular space] <-> 4-Aminobutanoate [periplasm] | several | - | EcDH1_3366 or EcDH1_2714 or EcDH1_2269 or EcDH1_1443 | -
Acetoacetate transport via diffusion (extracellular to periplasm) | Acetoacetate [extracellular space] <-> Acetoacetate [periplasm] | several | - | EcDH1_3366 or EcDH1_2714 or EcDH1_2269 or EcDH1_1443 | -
LalaDgluMdap (tripeptide) transport via diffusion (extracellular to periplasm) | L-alanine-D-glutamate-meso-2,6-diaminoheptanedioate [extracellular space] <-> L-alanine-D-glutamate-meso-2,6-diaminoheptanedioate [periplasm] | several | - | EcDH1_3366 or EcDH1_2714 or EcDH1_2269 or EcDH1_1443 | -
3UMP transport via diffusion (extracellular to periplasm) | 3 UMP [extracellular space] <-> 3 UMP [periplasm] | several | - | EcDH1_3366 or EcDH1_2714 or EcDH1_2269 or EcDH1_1443 | -
4-hydroxyphenylacetaldehyde transport via diffusion (extracellular to periplasm) | 4-Hydroxyphenylacetaldehyde [extracellular space] <-> 4-Hydroxyphenylacetaldehyde [periplasm] | several | - | EcDH1_3366 or EcDH1_2714 or EcDH1_2269 or EcDH1_1443 | -
Acetaldehyde transport via diffusion (extracellular to periplasm) | Acetaldehyde [extracellular space] <-> Acetaldehyde [periplasm] | several | - | EcDH1_3366 or EcDH1_2714 or EcDH1_2269 or EcDH1_1443 | -
LalaDgluMdapDala (pentapeptide) transport via diffusion (extracellular to periplasm) | L-alanine-D-glutamate-meso-2,6-diaminoheptanedioate-D-alanine [extracellular space] <-> L-alanine-D-glutamate-meso-2,6-diaminoheptanedioate-D-alanine [periplasm] | several | - | EcDH1_3366 or EcDH1_2714 or EcDH1_2269 or EcDH1_1443 | -
N-acetyl-D-galactosamine 1-phosphate transport via diffusion (extracellular to periplasm) | N-Acetyl-D-galactosamine 1-phosphate [extracellular space] <-> N-Acetyl-D-galactosamine 1-phosphate [periplasm] | several | - | EcDH1_3366 or EcDH1_2714 or EcDH1_2269 or EcDH1_1443 | -
N-acetyl-D-galactosamine transport via diffusion (extracellular to periplasm) | N-Acetyl-D-galactosamine [extracellular space] <-> N-Acetyl-D-galactosamine [periplasm] | several | - | EcDH1_3366 or EcDH1_2714 or EcDH1_2269 or EcDH1_1443 | -
5-Dehydro-D-gluconate transport via diffusion (extracellular to periplasm) | 5-Dehydro-D-gluconate [extracellular space] <-> 5-Dehydro-D-gluconate [periplasm] | several | - | EcDH1_3366 or EcDH1_2714 or EcDH1_1443 or EcDH1_2269 | -
N-acetyl-D-glucosamine 1-phosphate transport via diffusion (extracellular to periplasm) | N-Acetyl-D-glucosamine 1-phosphate [extracellular space] <-> N-Acetyl-D-glucosamine 1-phosphate [periplasm] | several | - | EcDH1_3366 or EcDH1_2714 or EcDH1_2269 or EcDH1_1443 | -
5-Methylthio-D-ribose transport via proton diffusion (extracellular to periplasm) | 5-Methylthio-D-ribose [extracellular space] <-> 5-Methylthio-D-ribose [periplasm] | several | - | EcDH1_2269 or EcDH1_2714 or EcDH1_1443 or EcDH1_3366 | -
N-Acetyl-D-glucosamine transport via diffusion (extracellular to periplasm) | N-Acetyl-D-glucosamine [extracellular space] <-> N-Acetyl-D-glucosamine [periplasm] | several | - | EcDH1_3366 or EcDH1_2714 or EcDH1_2269 or EcDH1_1443 | -
N-acetyl-D-mannosamine transport via diffusion (extracellular to periplasm) | N-Acetyl-D-mannosamine [extracellular space] <-> N-Acetyl-D-mannosamine [periplasm] | several | - | EcDH1_3366 or EcDH1_2714 or EcDH1_2269 or EcDH1_1443 | -
N-acetylmuramate transport via diffusion (extracellular to periplasm) | N-Acetylmuramate [extracellular space] -> N-Acetylmuramate [periplasm] | several | - | EcDH1_3366 or EcDH1_2714 or EcDH1_2269 or EcDH1_1443 | -
Agmatine transport via diffusion (extracellular to periplasm) | Agmatine [extracellular space] <-> Agmatine [periplasm] | several | - | EcDH1_3366 or EcDH1_2714 or EcDH1_2269 or EcDH1_1443 | -
O-Acetyl-L-serine transport via diffusion (extracellular to periplasm) | O-Acetyl-L-serine [extracellular space] <-> O-Acetyl-L-serine [periplasm] | several | - | EcDH1_2269 or EcDH1_1443 or EcDH1_3366 or EcDH1_2714 | -
Acetate transport via diffusion (extracellular to periplasm) | Acetate [extracellular space] <-> Acetate [periplasm] | several | - | EcDH1_3366 or EcDH1_2714 or EcDH1_2269 or EcDH1_1443 | -
Adenine transport via diffusion (extracellular to periplasm) | Adenine [extracellular space] <-> Adenine [periplasm] | several | - | EcDH1_3366 or EcDH1_2714 or EcDH1_2269 or EcDH1_1443 | -
Alpha-ketoglutarate transport via diffusion (extracellular to periplasm) | 2-Oxoglutarate [extracellular space] <-> 2-Oxoglutarate [periplasm] | several | - | EcDH1_3366 or EcDH1_2714 or EcDH1_2269 or EcDH1_1443 | -
D-alanyl-D-alanine (DalaDala) transport via diffusion (extracellular to periplasm) | D-Alanyl-D-alanine [extracellular space] <-> D-Alanyl-D-alanine [periplasm] | several | - | EcDH1_3366 or EcDH1_2714 or EcDH1_2269 or EcDH1_1443 | -
L-alanine transport via diffusion (extracellular to periplasm) | L-Alanine [extracellular space] <-> L-Alanine [periplasm] | several | - | EcDH1_3366 or EcDH1_2714 or EcDH1_2269 or EcDH1_1443 | -
Allantoin transport via diffusion (extracellular to periplasm) | Allantoin [extracellular space] <-> Allantoin [periplasm] | several | - | EcDH1_3366 or EcDH1_2714 or EcDH1_2269 or EcDH1_1443 | -
Allose transport via diffusion (extracellular to periplasm) | D-Allose [extracellular space] <-> D-Allose [periplasm] | several | - | EcDH1_3366 or EcDH1_2714 or EcDH1_2269 or EcDH1_1443 | -
Arbutin transport via diffusion (extracellular to periplasm) | Arbutin [extracellular space] -> Arbutin [periplasm] | several | - | EcDH1_1443 or EcDH1_2269 or EcDH1_3366 or EcDH1_2714 | -
L-arabinose transport via diffusion (extracellular to periplasm) | L-Arabinose [extracellular space] <-> L-Arabinose [periplasm] | several | - | EcDH1_3366 or EcDH1_2714 or EcDH1_2269 or EcDH1_1443 | -
AMP transport via diffusion (extracellular to periplasm) | AMP [extracellular space] <-> AMP [periplasm] | several | - | EcDH1_1443 or EcDH1_2714 or EcDH1_2269 or EcDH1_3366 | -
GlcNAc-anhMurNAc transport via diffusion (extracellular to periplasm) | N-Acetyl-D-glucosamine(anhydrous)N-Acetylmuramic acid [extracellular space] <-> N-Acetyl-D-glucosamine(anhydrous)N-Acetylmuramic acid [periplasm] | several | - | EcDH1_3366 or EcDH1_2714 or EcDH1_2269 or EcDH1_1443 | -
L-arginine transport via diffusion (extracellular to periplasm) | L-Arginine [extracellular space] <-> L-Arginine [periplasm] | several | - | EcDH1_3366 or EcDH1_2714 or EcDH1_2269 or EcDH1_1443 | -
L-ascorbate transport via diffusion (extracellular to periplasm) | L-Ascorbate [extracellular space] <-> L-Ascorbate [periplasm] | several | - | EcDH1_3366 or EcDH1_2714 or EcDH1_2269 or EcDH1_1443 | -
L-asparagine transport via diffusion (extracellular to periplasm) | L-Asparagine [extracellular space] <-> L-Asparagine [periplasm] | several | - | EcDH1_3366 or EcDH1_2714 or EcDH1_2269 or EcDH1_1443 | -
Arsenite transport via diffusion (extracellular to periplasm) | Arsenite [extracellular space] <-> Arsenite [periplasm] | several | - | EcDH1_3366 or EcDH1_2714 or EcDH1_2269 or EcDH1_1443 | -
L-aspartate transport via diffusion (extracellular to periplasm) | L-Aspartate [extracellular space] <-> L-Aspartate [periplasm] | several | - | EcDH1_3366 or EcDH1_2714 or EcDH1_2269 or EcDH1_1443 | -
L-Cysteinylglycine transport via diffusion (extracellular to periplasm) | Cys Gly [extracellular space] <-> Cys Gly [periplasm] | several | - | EcDH1_3366 or EcDH1_2714 or EcDH1_2269 or EcDH1_1443 | -
Choline transport via diffusion (extracellular to periplasm) | Choline [extracellular space] <-> Choline [periplasm] | several | - | EcDH1_3366 or EcDH1_2714 or EcDH1_2269 or EcDH1_1443 | -
Beta-alanine transport via diffusion (extracellular to periplasm) | Beta-Alanine [extracellular space] <-> Beta-Alanine [periplasm] | several | - | EcDH1_3366 or EcDH1_2714 or EcDH1_2269 or EcDH1_1443 | -
Chitobiose transport via diffusion (extracellular to periplasm) | N,N'-diacetylchitobiose [extracellular space] <-> N,N'-diacetylchitobiose [periplasm] | several | - | EcDH1_1443 or EcDH1_2714 or EcDH1_2269 or EcDH1_3366 | -
Citrate transport via diffusion (extracellular to periplasm) | Citrate [extracellular space] <-> Citrate [periplasm] | several | - | EcDH1_3366 or EcDH1_2714 or EcDH1_2269 or EcDH1_1443 | -
D-carnitine transport via diffusion (extracellular to periplasm) | D-Carnitine [extracellular space] <-> D-Carnitine [periplasm] | several | - | EcDH1_2269 or EcDH1_1443 or EcDH1_2714 or EcDH1_3366 | -
L-carnitine transport via diffusion (extracellular to periplasm) | L-Carnitine [extracellular space] <-> L-Carnitine [periplasm] | several | - | EcDH1_3366 or EcDH1_2714 or EcDH1_2269 or EcDH1_1443 | -
Chloride (Cl-1) transport via diffusion (extracellular to periplasm) | Chloride [extracellular space] <-> Chloride [periplasm] | several | - | EcDH1_3366 or EcDH1_2714 or EcDH1_2269 or EcDH1_1443 | -
CMP transport via diffusion (extracellular to periplasm) | CMP [extracellular space] <-> CMP [periplasm] | several | - | EcDH1_3366 or EcDH1_2714 or EcDH1_2269 or EcDH1_1443 | -
Chloramphenicol transport via diffusion (extracellular to periplasm) | Chloramphenicol [extracellular space] <-> Chloramphenicol [periplasm] | several | - | EcDH1_2269 or EcDH1_1443 or EcDH1_2714 or EcDH1_3366 | -
Cytosine transport via diffusion (extracellular to periplasm) | Cytosine [extracellular space] <-> Cytosine [periplasm] | several | - | EcDH1_3366 or EcDH1_2714 or EcDH1_2269 or EcDH1_1443 | -
CO2 transport via diffusion (extracellular to periplasm) | CO2 [extracellular space] <-> CO2 [periplasm] | several | - | EcDH1_3366 or EcDH1_2714 or EcDH1_2269 or EcDH1_1443 | -
Cobalt (Co+2) transport via diffusion (extracellular to periplasm) | Co2+ [extracellular space] <-> Co2+ [periplasm] | several | - | EcDH1_3366 or EcDH1_2714 or EcDH1_2269 or EcDH1_1443 | -
Copper (Cu+2) transport via diffusion (extracellular to periplasm) | Copper [extracellular space] <-> Copper [periplasm] | several | - | EcDH1_1443 or EcDH1_3366 or EcDH1_2714 or EcDH1_2269 | -
Copper (Cu+1) transport via diffusion (extracellular to periplasm) | Cu+ [extracellular space] <-> Cu+ [periplasm] | several | - | EcDH1_3366 or EcDH1_2714 or EcDH1_2269 or EcDH1_1443 | -
D-cysteine transport via diffusion (extracellular to periplasm) | D-Cysteine [extracellular space] <-> D-Cysteine [periplasm] | several | - | EcDH1_3366 or EcDH1_2714 or EcDH1_2269 or EcDH1_1443 | -
Cyanide transport via diffusion (extracellular to periplasm) | Hydrogen cyanide [extracellular space] <-> Hydrogen cyanide [periplasm] | several | - | EcDH1_3366 or EcDH1_2714 or EcDH1_2269 or EcDH1_1443 | -
Cyanate transport via diffusion (extracellular to periplasm) | Cyanate [extracellular space] <-> Cyanate [periplasm] | several | - | EcDH1_3366 or EcDH1_2714 or EcDH1_2269 or EcDH1_1443 | -
L-cysteine transport via diffusion (extracellular to periplasm) | L-Cysteine [extracellular space] <-> L-Cysteine [periplasm] | several | - | EcDH1_3366 or EcDH1_2714 or EcDH1_2269 or EcDH1_1443 | -
DCMP transport via diffusion (extracellular to periplasm) | DCMP [extracellular space] <-> DCMP [periplasm] | several | - | EcDH1_3366 or EcDH1_2714 or EcDH1_2269 or EcDH1_1443 | -
Cytidine transport via diffusion (extracellular to periplasm) | Cytidine [extracellular space] <-> Cytidine [periplasm] | several | - | EcDH1_3366 or EcDH1_2714 or EcDH1_2269 or EcDH1_1443 | -
2-dehydro-3-deoxy-D-gluconate transport via diffusion (extracellular to periplasm) | 2-Dehydro-3-deoxy-D-gluconate [extracellular space] <-> 2-Dehydro-3-deoxy-D-gluconate [periplasm] | several | - | EcDH1_2714 or EcDH1_2269 or EcDH1_1443 or EcDH1_3366 | -
Biotin transport via diffusion (extracellular to periplasm) | Biotin [extracellular space] <-> Biotin [periplasm] | several | - | EcDH1_1443 or EcDH1_2269 or EcDH1_3366 or EcDH1_2714 | -
D-lactate transport via diffusion (extracellular to periplasm) | D-Lactate [extracellular space] <-> D-Lactate [periplasm] | several | - | EcDH1_3366 or EcDH1_2714 or EcDH1_2269 or EcDH1_1443 | -
DGMP transport via diffusion (extracellular to periplasm) | DGMP [extracellular space] <-> DGMP [periplasm] | several | - | EcDH1_3366 or EcDH1_2714 or EcDH1_2269 or EcDH1_1443 | -
Deoxyguanosine transport via diffusion (extracellular to periplasm) | Deoxyguanosine [extracellular space] <-> Deoxyguanosine [periplasm] | several | - | EcDH1_3366 or EcDH1_2714 or EcDH1_2269 or EcDH1_1443 | -
Dihydroxyacetone transport via diffusion (extracellular to periplasm) | Dihydroxyacetone [extracellular space] <-> Dihydroxyacetone [periplasm] | several | - | EcDH1_3366 or EcDH1_2714 or EcDH1_2269 or EcDH1_1443 | -
D-Alanine transport via diffusion (extracellular to periplasm) | D-Alanine [extracellular space] <-> D-Alanine [periplasm] | several | - | EcDH1_3366 or EcDH1_2714 or EcDH1_2269 or EcDH1_1443 | -
DAMP transport via diffusion (extracellular to periplasm) | DAMP [extracellular space] <-> DAMP [periplasm] | several | - | EcDH1_3366 or EcDH1_2714 or EcDH1_2269 or EcDH1_1443 | -
1,5-Diaminopentane transport via diffusion (extracellular to periplasm) | 1,5-Diaminopentane [extracellular space] <-> 1,5-Diaminopentane [periplasm] | several | - | EcDH1_3366 or EcDH1_2714 or EcDH1_2269 or EcDH1_1443 | -
Butanesulfonate transport via diffusion (extracellular to periplasm) | Butanesulfonate [extracellular space] <-> Butanesulfonate [periplasm] | several | - | EcDH1_3366 or EcDH1_2714 or EcDH1_2269 or EcDH1_1443 | -
Butyrate transport via diffusion (extracellular to periplasm) | Butyrate (n-C4:0) [extracellular space] <-> Butyrate (n-C4:0) [periplasm] | several | - | EcDH1_3366 or EcDH1_2714 or EcDH1_2269 or EcDH1_1443 | -
Decanoate transport via diffusion (extracellular to periplasm) | Decanoate (n-C10:0) [extracellular space] <-> Decanoate (n-C10:0) [periplasm] | several | - | EcDH1_3366 or EcDH1_2714 or EcDH1_2269 or EcDH1_1443 | -
DIMP transport via diffusion (extracellular to periplasm) | DIMP C10H12N4O7P [extracellular space] <-> DIMP C10H12N4O7P [periplasm] | several | - | EcDH1_3366 or EcDH1_2714 or EcDH1_2269 or EcDH1_1443 | -
Deoxyinosine transport via diffusion (extracellular to periplasm) | Deoxyinosine [extracellular space] <-> Deoxyinosine [periplasm] | several | - | EcDH1_3366 or EcDH1_2714 or EcDH1_2269 or EcDH1_1443 | -
Dimethyl sulfoxide transport via diffusion (extracellular to periplasm) | Dimethyl sulfoxide [extracellular space] <-> Dimethyl sulfoxide [periplasm] | several | - | EcDH1_3366 or EcDH1_2714 or EcDH1_2269 or EcDH1_1443 | -
Dimethyl sulfide transport via diffusion (extracellular to periplasm) | Dimethyl sulfide [extracellular space] <-> Dimethyl sulfide [periplasm] | several | - | EcDH1_3366 or EcDH1_2714 or EcDH1_2269 or EcDH1_1443 | -
Dopamine transport via diffusion (extracellular to periplasm) | Dopamine [extracellular space] <-> Dopamine [periplasm] | several | - | EcDH1_3366 or EcDH1_2714 or EcDH1_2269 or EcDH1_1443 | -
Doxorubicin transport via diffusion (extracellular to periplasm) | Doxorubicin [extracellular space] <-> Doxorubicin [periplasm] | several | - | EcDH1_2269 or EcDH1_1443 or EcDH1_2714 or EcDH1_3366 | -
Calcium (Ca+2) transport via diffusion (extracellular to periplasm) | Calcium [extracellular space] <-> Calcium [periplasm] | several | 3.6.3.8 | EcDH1_3366 or EcDH1_2714 or EcDH1_2269 or EcDH1_1443 | -
D-serine transport via diffusion (extracellular to periplasm) | D-Serine [extracellular space] <-> D-Serine [periplasm] | several | - | EcDH1_3366 or EcDH1_2714 or EcDH1_2269 or EcDH1_1443 | -
DTMP transport via diffusion (extracellular to periplasm) | DTMP [extracellular space] <-> DTMP [periplasm] | several | - | EcDH1_3366 or EcDH1_2714 or EcDH1_2269 or EcDH1_1443 | -
DUMP transport via diffusion (extracellular to periplasm) | DUMP [extracellular space] <-> DUMP [periplasm] | several | - | EcDH1_3366 or EcDH1_2714 or EcDH1_2269 or EcDH1_1443 | -
Ethanolamine transport via diffusion (extracellular) | Ethanolamine [extracellular space] <-> Ethanolamine [periplasm] | several | - | EcDH1_3366 or EcDH1_2714 or EcDH1_2269 or EcDH1_1443 | -
Ethanesulfonate transport via diffusion (extracellular to periplasm) | Ethanesulfonate [extracellular space] <-> Ethanesulfonate [periplasm] | several | - | EcDH1_3366 or EcDH1_2714 or EcDH1_2269 or EcDH1_1443 | -
Ethanol transport via diffusion (extracellular to periplasm) | Ethanol [extracellular space] <-> Ethanol [periplasm] | several | - | EcDH1_3366 or EcDH1_2714 or EcDH1_2269 or EcDH1_1443 | -
Fructose 6-phosphate transport via diffusion (extracellular to periplasm) | D-Fructose 6-phosphate [extracellular space] <-> D-Fructose 6-phosphate [periplasm] | several | - | EcDH1_3366 or EcDH1_2714 or EcDH1_2269 or EcDH1_1443 | -
Iron (III) transport via diffusion (extracellular to periplasm) | Iron (Fe3+) [extracellular space] <-> Iron (Fe3+) [periplasm] | several | - | EcDH1_3366 or EcDH1_2714 or EcDH1_2269 or EcDH1_1443 | -
Formaldehyde transport via diffusion (extracellular to periplasm) | Formaldehyde [extracellular space] <-> Formaldehyde [periplasm] | several | - | EcDH1_3366 or EcDH1_2714 or EcDH1_2269 or EcDH1_1443 | -
Cadmium (Cd+2) transport via diffusion (extracellular to periplasm) | Cadmium [extracellular space] <-> Cadmium [periplasm] | several | - | EcDH1_3366 or EcDH1_2714 or EcDH1_2269 or EcDH1_1443 | -
Iron (II) transport via diffusion (extracellular to periplasm) | Fe2+ [extracellular space] <-> Fe2+ [periplasm] | several | - | EcDH1_3366 or EcDH1_2714 or EcDH1_2269 or EcDH1_1443 | -
Fructoselysine transporter via diffusion (extracellular) | Fructoselysine [extracellular space] <-> Fructoselysine [periplasm] | several | - | EcDH1_3366 or EcDH1_2714 or EcDH1_2269 or EcDH1_1443 | -
Glucose 6-phosphate transport via diffusion (extracellular to periplasm) | D-Glucose 6-phosphate [extracellular space] <-> D-Glucose 6-phosphate [periplasm] | several | - | EcDH1_3366 or EcDH1_2714 or EcDH1_2269 or EcDH1_1443 | -
Formate transport via diffusion (extracellular to periplasm) | Formate [extracellular space] <-> Formate [periplasm] | several | - | EcDH1_3366 or EcDH1_2714 or EcDH1_2269 or EcDH1_1443 | -
D-galactose 1-phosphate transport via diffusion (extracellular to periplasm) | Alpha-D-Galactose 1-phosphate [extracellular space] <-> Alpha-D-Galactose 1-phosphate [periplasm] | several | - | EcDH1_3366 or EcDH1_2714 or EcDH1_2269 or EcDH1_1443 | -
Beta D-galactose transport via diffusion (extracellular to periplasm) | Beta D-Galactose [extracellular space] <-> Beta D-Galactose [periplasm] | several | - | EcDH1_3366 or EcDH1_2714 or EcDH1_2269 or EcDH1_1443 | -
L-galactonate transport via diffusion (extracellular to periplasm) | L-Galactonate [extracellular space] <-> L-Galactonate [periplasm] | several | - | EcDH1_1443 or EcDH1_2269 or EcDH1_2714 or EcDH1_3366 | -
D-fructuronate transport via diffusion (extracellular) | D-Fructuronate [extracellular space] <-> D-Fructuronate [periplasm] | several | - | EcDH1_3366 or EcDH1_2714 or EcDH1_2269 or EcDH1_1443 | -
D-galactonate transport via diffusion (extracellular to periplasm) | D-Galactonate [extracellular space] <-> D-Galactonate [periplasm] | several | - | EcDH1_3366 or EcDH1_2714 or EcDH1_2269 or EcDH1_1443 | -
D-galactarte transport via diffusion (extracellular to periplasm) | D-Galactarate [extracellular space] <-> D-Galactarate [periplasm] | several | - | EcDH1_3366 or EcDH1_2714 or EcDH1_2269 or EcDH1_1443 | -
D-gluconate transport via diffusion (extracellular to periplasm) | D-Gluconate [extracellular space] <-> D-Gluconate [periplasm] | several | - | EcDH1_3366 or EcDH1_2714 or EcDH1_2269 or EcDH1_1443 | -
Galactitol transport via diffusion (extracellular to periplasm) | Galactitol [extracellular space] <-> Galactitol [periplasm] | several | - | EcDH1_3366 or EcDH1_2714 or EcDH1_2269 or EcDH1_1443 | -
D-glucarate transport via diffusion (extracellular to periplasm) | D-Glucarate [extracellular space] <-> D-Glucarate [periplasm] | several | - | EcDH1_3366 or EcDH1_2714 or EcDH1_2269 or EcDH1_1443 | -
D-galacturonate transport via diffusion (extracellular to periplasm) | D-Galacturonate [extracellular space] <-> D-Galacturonate [periplasm] | several | - | EcDH1_3366 or EcDH1_2714 or EcDH1_2269 or EcDH1_1443 | -
D-galactose transport via diffusion (extracellular to periplasm) | D-Galactose [extracellular space] <-> D-Galactose [periplasm] | several | - | EcDH1_3366 or EcDH1_2714 or EcDH1_2269 or EcDH1_1443 | -
D-glucosamine 6-phosphate transport via diffusion (extracellular to periplasm) | D-Glucosamine 6-phosphate [extracellular space] <-> D-Glucosamine 6-phosphate [periplasm] | several | - | EcDH1_3366 or EcDH1_2714 or EcDH1_2269 or EcDH1_1443 | -
D-glucuronate 1-phosphate transport via diffusion (extracellular to periplasm) | D-Glucuronate 1-phosphate [extracellular space] <-> D-Glucuronate 1-phosphate [periplasm] | several | - | EcDH1_3366 or EcDH1_2714 or EcDH1_2269 or EcDH1_1443 | -
D-glucuronat transport via diffusion (extracellular to periplasm) | D-Glucuronate [extracellular space] <-> D-Glucuronate [periplasm] | several | - | EcDH1_3366 or EcDH1_2714 or EcDH1_2269 or EcDH1_1443 | -
D-glucosamine transport via diffusion (extracellular to periplasm) | D-Glucosamine [extracellular space] <-> D-Glucosamine [periplasm] | several | - | EcDH1_3366 or EcDH1_2714 or EcDH1_2269 or EcDH1_1443 | -
D-fructose transport via diffusion (extracellular to periplasm) | D-Fructose [extracellular space] <-> D-Fructose [periplasm] | several | - | EcDH1_3366 or EcDH1_2714 or EcDH1_2269 or EcDH1_1443 | -
Glucose transport via diffusion (extracellular to periplasm) | D-Glucose [extracellular space] <-> D-Glucose [periplasm] | several | - | EcDH1_3366 or EcDH1_2714 or EcDH1_2269 or EcDH1_1443 | -
Gamma-butyrobetaine transport via diffusion (extracellular to periplasm) | Gamma-butyrobetaine [extracellular space] <-> Gamma-butyrobetaine [periplasm] | several | - | EcDH1_3366 or EcDH1_2714 or EcDH1_2269 or EcDH1_1443 | -
L-glutamine transport via diffusion (extracellular to periplasm) | L-Glutamine [extracellular space] <-> L-Glutamine [periplasm] | several | - | EcDH1_3366 or EcDH1_2714 or EcDH1_2269 or EcDH1_1443 | -
GDP transport via diffusion (extracellular to periplasm) | GDP [extracellular space] <-> GDP [periplasm] | several | - | EcDH1_2269 or EcDH1_1443 or EcDH1_2714 or EcDH1_3366 | -
L-fucose transport via diffusion (extracellular to periplasm) | L-Fucose [extracellular space] <-> L-Fucose [periplasm] | several | - | EcDH1_3366 or EcDH1_2714 or EcDH1_2269 or EcDH1_1443 | -
L-glutamate transport via diffusion (extracellular to periplasm) | L-Glutamate [extracellular space] <-> L-Glutamate [periplasm] | several | - | EcDH1_3366 or EcDH1_2714 or EcDH1_2269 or EcDH1_1443 | -
Glyceraldehyde transport via diffusion (extracellular to periplasm) | D-Glyceraldehyde [extracellular space] <-> D-Glyceraldehyde [periplasm] | several | - | EcDH1_3366 or EcDH1_2714 or EcDH1_2269 or EcDH1_1443 | -
Glycerol-2-phosphate transport via diffusion (extracellular to periplasm) | Glycerol 2-phosphate [extracellular space] <-> Glycerol 2-phosphate [periplasm] | several | - | EcDH1_1443 or EcDH1_3366 or EcDH1_2714 or EcDH1_2269 | -
Glycine betaine transport via diffusion (extracellular to periplasm) | Glycine betaine [extracellular space] <-> Glycine betaine [periplasm] | several | - | EcDH1_3366 or EcDH1_2714 or EcDH1_2269 or EcDH1_1443 | -
Glycerol-3-phosphate transport via diffusion (extracellular to periplasm) | Glycerol 3-phosphate [extracellular space] <-> Glycerol 3-phosphate [periplasm] | several | - | EcDH1_3366 or EcDH1_2714 or EcDH1_2269 or EcDH1_1443 | -
D-glycerate transport via diffusion (extracellular to periplasm) | (R)-Glycerate [extracellular space] <-> (R)-Glycerate [periplasm] | several | - | EcDH1_3366 or EcDH1_2714 or EcDH1_2269 or EcDH1_1443 | -
Glutathione (ox) transport via diffusion (extracellular to periplasm) | Oxidized glutathione [extracellular space] <-> Oxidized glutathione [periplasm] | several | - | EcDH1_3366 or EcDH1_2714 or EcDH1_2269 or EcDH1_1443 | -
Glycolate transport via diffusion (extracellular to periplasm) | Glycolate [extracellular space] <-> Glycolate [periplasm] | several | - | EcDH1_3366 or EcDH1_2714 or EcDH1_2269 or EcDH1_1443 | -
Glutathione transport via diffusion (extracellular to periplasm) | Reduced glutathione [extracellular space] <-> Reduced glutathione [periplasm] | several | - | EcDH1_3366 or EcDH1_2714 or EcDH1_2269 or EcDH1_1443 | -
Fumarate transport via diffusion (extracellular to periplasm) | Fumarate [extracellular space] <-> Fumarate [periplasm] | several | - | EcDH1_3366 or EcDH1_2714 or EcDH1_2269 or EcDH1_1443 | -
Glycerol transport via diffusion (extracellular to periplasm) | Glycerol [extracellular space] <-> Glycerol [periplasm] | several | - | EcDH1_3366 or EcDH1_2714 or EcDH1_2269 or EcDH1_1443 | -
GTP transport via diffusion (extracellular to periplasm) | GTP [extracellular space] <-> GTP [periplasm] | several | - | EcDH1_3366 or EcDH1_2714 or EcDH1_2269 or EcDH1_1443 | -
Fusidic acid transport via diffusion (extracellular to periplasm) | Fusidic acid [extracellular space] <-> Fusidic acid [periplasm] | several | - | EcDH1_2269 or EcDH1_1443 or EcDH1_2714 or EcDH1_3366 | -
Glycine transport via diffusion (extracellular to periplasm) | Glycine [extracellular space] <-> Glycine [periplasm] | several | - | EcDH1_3366 or EcDH1_2714 or EcDH1_2269 or EcDH1_1443 | -
Hydrogen peroxide transport via diffusion (external) | Hydrogen peroxide [extracellular space] <-> Hydrogen peroxide [periplasm] | several | - | EcDH1_3366 or EcDH1_2714 or EcDH1_2269 or EcDH1_1443 | -
H2O transport via diffusion (extracellular to periplasm) | H2O [extracellular space] <-> H2O [periplasm] | several | - | EcDH1_2686 or EcDH1_4111 or EcDH1_1443 or EcDH1_3366 or EcDH1_2327 or EcDH1_2269 or EcDH1_2714 (can also be spontaneous) | -
GMP transport via diffusion (extracellular to periplasm) | GMP [extracellular space] <-> GMP [periplasm] | several | - | EcDH1_2269 or EcDH1_1443 or EcDH1_3366 or EcDH1_2714 | -
H2s transport via diffusion (extracellular to periplasm) | Hydrogen sulfide [extracellular space] <-> Hydrogen sulfide [periplasm] | several | - | EcDH1_3366 or EcDH1_2714 or EcDH1_2269 or EcDH1_1443 | -
Hydrogen transport via diffusion (extracellular to periplasm) | Hydrogen [extracellular space] <-> Hydrogen [periplasm] | several | - | EcDH1_3366 or EcDH1_2714 or EcDH1_2269 or EcDH1_1443 | -
D-glucose 1-phosphate transport via diffusion | D-Glucose 1-phosphate [extracellular space] <-> D-Glucose 1-phosphate [periplasm] | several | - | EcDH1_3366 or EcDH1_2714 or EcDH1_2269 or EcDH1_1443 | -
3-hydroxycinnamic acid transport via diffusion (extracellular to periplasm) | 3-hydroxycinnamic acid [extracellular space] <-> 3-hydroxycinnamic acid [periplasm] | several | - | EcDH1_3366 or EcDH1_2714 or EcDH1_2269 or EcDH1_1443 | -

Subsystem: Transport, Outer Membrane Porin